Pathway: L-histidine biosynthesis
Organism: Xanthomonas citri pv. citri (strain 306)

Class: Amino-acid biosynthesis

Sub-pathway: L-histidine from 5-phospho-alpha-D-ribose 1-diphosphate
Step 1 of 9: ATP phosphoribosyltransferase, gene hisG (XAC1828), UniProt Q8PLH0, EC 2.4.2.17
  1-(5-phospho-beta-D-ribosyl)-ATP + diphosphate = 5-phospho-alpha-D-ribose 1-diphosphate + ATP [RHEA:18473]
  Cofactors: Mg(2+)
  Regulation: Feedback inhibited by histidine.
  Location: Cytoplasm
  Evidence for the pathway: by sequence model
Step 2 of 9: Histidine biosynthesis bifunctional protein HisIE, gene hisI (XAC1835), UniProt Q8PLG5, EC 3.5.4.19, 3.6.1.31
  1-(5-phospho-beta-D-ribosyl)-ATP + H2O = 1-(5-phospho-beta-D-ribosyl)-5'-AMP + diphosphate + H(+) [RHEA:22828]
  1-(5-phospho-beta-D-ribosyl)-5'-AMP + H2O = 1-(5-phospho-beta-D-ribosyl)-5-[(5-phospho-beta-D-ribosylamino)methylideneamino]imidazole-4-carboxamide [RHEA:20049]
  Location: Cytoplasm
  Evidence for the pathway: by sequence model
Step 3 of 9: Histidine biosynthesis bifunctional protein HisIE, gene hisI (XAC1835), UniProt Q8PLG5, EC 3.5.4.19, 3.6.1.31
  1-(5-phospho-beta-D-ribosyl)-ATP + H2O = 1-(5-phospho-beta-D-ribosyl)-5'-AMP + diphosphate + H(+) [RHEA:22828]
  1-(5-phospho-beta-D-ribosyl)-5'-AMP + H2O = 1-(5-phospho-beta-D-ribosyl)-5-[(5-phospho-beta-D-ribosylamino)methylideneamino]imidazole-4-carboxamide [RHEA:20049]
  Location: Cytoplasm
  Evidence for the pathway: by sequence model
Step 4 of 9: 1-(5-phosphoribosyl)-5-[(5-phosphoribosylamino)methylideneamino] imidazole-4-carboxamide isomerase, gene hisA (XAC1833), UniProt Q8PLG7, EC 5.3.1.16
  1-(5-phospho-beta-D-ribosyl)-5-[(5-phospho-beta-D-ribosylamino)methylideneamino]imidazole-4-carboxamide = 5-[(5-phospho-1-deoxy-D-ribulos-1-ylimino)methylamino]-1-(5-phospho-beta-D-ribosyl)imidazole-4-carboxamide [RHEA:15469]
  Location: Cytoplasm
  Evidence for the pathway: by sequence model
Step 5 of 9: Imidazole glycerol phosphate synthase subunit HisF, gene hisF (XAC1834), UniProt Q8PLG6, EC 4.3.2.10
  5-[(5-phospho-1-deoxy-D-ribulos-1-ylimino)methylamino]-1-(5-phospho-beta-D-ribosyl)imidazole-4-carboxamide + L-glutamine = D-erythro-1-(imidazol-4-yl)glycerol 3-phosphate + 5-amino-1-(5-phospho-beta-D-ribosyl)imidazole-4-carboxamide + L-glutamate + H(+) [RHEA:24793]
  Location: Cytoplasm
  Function: IGPS catalyzes the conversion of PRFAR and glutamine to IGP, AICAR and glutamate. The HisF subunit catalyzes the cyclization activity that produces IGP and AICAR from PRFAR using the ammonia provided by the HisH subunit.
  Evidence for the pathway: by sequence model
Step 5 of 9: Imidazole glycerol phosphate synthase subunit HisH, gene hisH (XAC1832), UniProt Q8PLG8, EC 4.3.2.10, 3.5.1.2
  5-[(5-phospho-1-deoxy-D-ribulos-1-ylimino)methylamino]-1-(5-phospho-beta-D-ribosyl)imidazole-4-carboxamide + L-glutamine = D-erythro-1-(imidazol-4-yl)glycerol 3-phosphate + 5-amino-1-(5-phospho-beta-D-ribosyl)imidazole-4-carboxamide + L-glutamate + H(+) [RHEA:24793]
  L-glutamine + H2O = L-glutamate + NH4(+) [RHEA:15889]
  Location: Cytoplasm
  Function: IGPS catalyzes the conversion of PRFAR and glutamine to IGP, AICAR and glutamate. The HisH subunit catalyzes the hydrolysis of glutamine to glutamate and ammonia as part of the synthesis of IGP and AICAR. The resulting ammonia molecule is channeled to the active site of HisF.
  Evidence for the pathway: by sequence model
Step 6 of 9: Histidine biosynthesis bifunctional protein HisB, gene hisB (XAC1831), UniProt P58881, EC 3.1.3.15, 4.2.1.19
  D-erythro-1-(imidazol-4-yl)glycerol 3-phosphate = 3-(imidazol-4-yl)-2-oxopropyl phosphate + H2O [RHEA:11040]
  L-histidinol phosphate + H2O = L-histidinol + phosphate [RHEA:14465]
  Cofactors: Mg(2+)
  Location: Cytoplasm
  Evidence for the pathway: by sequence model
Step 7 of 9: Histidinol-phosphate aminotransferase, gene hisC (XAC1830), UniProt P58891, EC 2.6.1.9
  L-histidinol phosphate + 2-oxoglutarate = 3-(imidazol-4-yl)-2-oxopropyl phosphate + L-glutamate [RHEA:23744]
  Cofactors: pyridoxal 5'-phosphate
  Evidence for the pathway: by sequence model
Step 8 of 9: Histidine biosynthesis bifunctional protein HisB, gene hisB (XAC1831), UniProt P58881, EC 3.1.3.15, 4.2.1.19
  D-erythro-1-(imidazol-4-yl)glycerol 3-phosphate = 3-(imidazol-4-yl)-2-oxopropyl phosphate + H2O [RHEA:11040]
  L-histidinol phosphate + H2O = L-histidinol + phosphate [RHEA:14465]
  Cofactors: Mg(2+)
  Location: Cytoplasm
  Evidence for the pathway: by sequence model
Step 9 of 9: Histidinol dehydrogenase, gene hisD (XAC1829), UniProt Q8PLG9, EC 1.1.1.23
  L-histidinol + 2 NAD(+) + H2O = L-histidine + 2 NADH + 3 H(+) [RHEA:20641]
  Cofactors: Zn(2+)
  Function: Catalyzes the sequential NAD-dependent oxidations of L-histidinol to L-histidinaldehyde and then to L-histidine.
  Evidence for the pathway: by sequence model
